ATOSB (Homo sapiens): relations recorded in Comparative Toxicogenomics Database
Pathway Commons computed the links between genes from records about chemicals. Many just mean that two genes share a chemical or a treatment in the cited papers.

ATOSB has its expression controlled by NOG [PMID 27188386]; TGFB1 [PMID 30165855].
ATOSB is affected by 15-acetyldeoxynivalenol [PMID 23792671]; 17beta-estradiol [PMID 30165855, 31614463]; N(alpha)-methyl-L-tryptophan [PMID 31054353]; acrolein [PMID 32699268]; aflatoxin B1 [PMID 27153756]; all-trans-retinoic acid [PMID 33167477]; alpha-pinene [PMID 32699268]; aristolochic acid A [PMID 33212167]; benzo[a]pyrene [PMID 27901495]; calcitriol [PMID 21592394]; dorsomorphin [PMID 27188386]; doxorubicin [PMID 29803840]; entinostat [PMID 26272509, 27188386]; niclosamide [PMID 36318118]; ozone [PMID 32699268, 35430440]; potassium chromate [PMID 22714537]; sodium arsenite [PMID 34032870]; sunitinib [PMID 31533062]; temozolomide [PMID 31758290]; testosterone [PMID 21592394]; trichostatin A [PMID 26272509, 27188386]; urethane [PMID 28818685]; valproic acid [PMID 19101580, 23179753, 26272509, 27188386, 29154799]; volatile organic compound [PMID 32699268].